Pathway figure: Schematic role of HCO4− in the redox regulation of PTEN and cell signaling
Paper: Redox Regulation of Phosphatase and Tensin Homolog by Bicarbonate and Hydrogen Peroxide: Implication of Peroxymonocarbonate in Cell Signaling. Vu Hoang Trinh, et al. Antioxidants (Basel). 2024 Apr;13(4). PMC11047460, F6
Automatic matches of the figure's words to Homo sapiens gene names (unchecked): PIK3CA, PIK3CB, PIK3CD, PIK3CG, PIK3R3, PIK3R4, PIK3R5, PIK3R6, PIK3R1, PIK3R2, AKT1, AKT2, AKT3, PTEN, TXN, VAC14, DECR1

Caption: Schematic role of HCO4− in the redox regulation of PTEN and cell signaling. The stimulation of RTK induces the assembly of PI3K to phosphorylate PIP2 to PIP3, subsequently activating the AKT signaling cascade. PTEN can negatively modulate this pathway. During this condition, H2O2, produced through the activity of NOXs, oxidizes PTEN. In the cellular environment, PTEN oxidation can be impaired and reversed by Trx/TrxR/NADPH reducing systems. HCO3− can also be generated through the activity of CAs. In the presence of HCO3− together with H2O2, a higher reactive oxidant HCO4− is formed. Hence, HCO4− is supposed to accelerate the oxidative inactivation of PTEN, consequently increase the PI3K/AKT signaling pathway, and, as a result, promote cell survival, proliferation, and differentiation in physiological processes
